Organism: Homo sapiens
Source: OmniPath curated transcription factor targets

Targets, with the resources that list them (3):
- AR (androgen receptor): CollecTRI, TRRUST; PMID 16110473, 18156210
- KLK3 (kallikrein related peptidase 3): CollecTRI, SIGNOR, TRRUST; PMID 18649734
- TFF1 (trefoil factor 1): CollecTRI, TRRUST; PMID 15772083

Transcription factor: NCOA4 (nuclear receptor coactivator 4)
